Organism: Homo sapiens

Regulation collected from pathway and interaction resources:
- AR (Androgen receptor) regulates transcription of [this gene product] [HTRIdb; PMID 20610535]
- FOXP3 (Forkhead box protein P3) regulates transcription of [this gene product] [HTRIdb; PMID 20554955]
- Binding partners, no direction known: BYSL [HuRI, InnateDB, IntAct; PMID 25416956, 32296183]; HGS [HINT, HuRI, IntAct; PMID 26871637, 32296183]; NCK2 [HuRI, IntAct; PMID 25416956, 32296183]; SH3YL1 [BioGRID, HuRI, IntAct; PMID 31492760, 21516116, 25416956, 32296183]; SMARCD1 [HuRI, IntAct; PMID 21516116, 25416956, 32296183]; TLE5 [HuRI, InnateDB; PMID 25416956]; TSG101 [HINT, HPRD, HuRI, IntAct, LMPID, Lit-BM-17, Wang; PMID 15218037, 15240819, 32424346, 35271311, 32296183, 22405001]; UBASH3B [HuRI, IntAct; PMID 25416956, 32296183]; VPS28 [HINT, HPRD, IntAct; PMID 26871637, 32424346, 33961781, 35271311, 15218037, 21516116, 31515488]

Intercellular roles and location: intracellular

Target: VPS37B
Identifier: Q9H9H4
Protein name: Vacuolar protein sorting-associated protein 37B